ADP-ribosylation factor-like protein 13A
KEGG ortholog K07961
Symbol: ARL13A

Functional classification
KEGG Orthology (KO) > Brite Hierarchies > Protein families: signaling and cellular processes > GTP-binding proteins
GTP-binding proteins > Small (monomeric) G-proteins > Arf/Sar Family > Others

Genes in model organisms
Homo sapiens (human): ARL13A
Mus musculus (house mouse): Arl13a
Rattus norvegicus (rat): Arl13a
Danio rerio (zebrafish): arl13a
